Seven important signaling networks of osteoblast differentiation
Signaling Networks that Control the Lineage Commitment and Differentiation of Bone Cells. Carrie S. Soltanoff, et al. Crit Rev Eukaryot Gene Expr. ;19(1):1-46. PMC3392028, FIGURE 3

Seven important signaling networks of osteoblast differentiation. Binding of Wnt to the FZD receptor induces β-catenin accumulation, which translocates to the nucleus to activate target gene transcription. Several transcription factors have been found crucial for osteoblast differentiation downstream of this signaling pathway, such as Runx2, Osterix, and ATF4. They are essential for differentiation of mesenchymal stem cells into differentiated osteoblasts and also function in the transcription of osteoblast-specific genes.

Automatic matches of the figure's words to Homo sapiens gene names (unchecked): PTH, FGF2, ADRB2, SOST, TGFB1, BMP4, BMP2, LRP5, SMURF1, CLOCK, APC, RUNX2, SATB2, RHOA, ATF4, EPHB4
